Caption: (A) Representative HPLC chromatograms of methanolic extracts from eleven tomato organs and tissues, together with authentic standards of four 3-O-glucosylated flavonols (K3, K4, Q3, and Q4) and two flavonol 3-O-galactosides (K1 and Q1). The pollen extract shown in the chromatogram was extracted in 50% methanol at a concentration approximately 6.2 times more diluted compared to other organs. Peak 1 indicated with a blue dot is highly accumulated in pollen grains, while no peak 1 was detected in the rest of samples. Peak 1 characterized as K2 (kaempferol 3-O-glucosyl(1→2)galactoside) in Figure S1. Chlorogenic acid, a caffoylquinate, are marked in the chromatograms. (B) Quantification of three major flavonol glycosides (K2, K4 and Q4) across different tomato organs detected with HPLC. The data presented are the mean concentrations (pmol mg−1 fresh weight) of flavonol glycosides and their standard deviations (n = 4). Compounds that were below the detection limit in certain organs are marked as not detected (n.d.). (C) Simplified biosynthetic pathway of flavonol glycosides in tomato. Flavonol biosynthesis begins with the conversion of phenylalanine into dihydroflavonols, mediated by several enzymatic steps. Dihydroflavonols are then converted to flavonols (kaempferol and quercetin) by flavonol synthase (FLS). Kaempferol (K) and quercetin (Q) undergo glycosylation by flavonol 3-O-glycosyltransferases (F3GT), leading to the production of initial glycosylated intermediates, such as kaempferol 3-O-galactoside (K-gal; K1), kaempferol 3-O-glucoside (K-glu; K3), quercetin 3-O-galactoside (Q-gal; Q1), and quercetin 3-O-glucoside (Q-glu; Q3). These intermediates are further modified by flavonol 3-O-glycoside: glycosyltransferases (F3GGT), generating secondary glycosides, including kaempferol 3-O-glucosyl(1→2)galactoside (K-gal-glu; K2), kaempferol 3-O-glucosyl(1→6)rhamnoside (K-glu-rha; K4), quercetin 3-O-glucosyl(1→2)galactoside (Q-gal-glu; Q2), and quercetin 3-O-glucosyl(1→6)rhamnoside (Q-glu-rha; Q4). Abbreviations used in chemical structures are K, kaempferol; Q, quercetin; gal, galactose; glu, glucose; rha, rhamnose
Paper: Biosynthesis and Physiological Significance of Organ-Specific Flavonol Glycosides in Solanaceae. Doosan Shin, et al. bioRxiv. 2025 Mar 28;NA(NA). PMC11974848, F1
Pathway figure: Flavonol profiling with eleven tomato organs and tissues reveals pollen-specific compounds
